Caption: Spinosad secondary metabolism biosynthesis pathway. The figure illustrates the spinosad secondary metabolism biosynthesis pathway and the expression of the proteins involved. Red color indicates upregulated proteins. Green color indicates downregulated proteins. Different panels represent different stages in the biosynthesis process of spinosad. Statistical significance thresholds were set as p < 0.05 (*), p < 0.01 (**), and p < 0.001 (***)
Paper: Coordinated regulation of propionyl-CoA carboxylase subunits drives precursor flux optimization in spinosad production. Ziyuan Xia, et al. Front Microbiol. 2025;16(NA). PMC12481512, F4
Pathway figure: Spinosad secondary metabolism biosynthesis pathway
